Automatic matches of the figure's words to Homo sapiens gene names (unchecked): FOXA3, KIF2C, KIF15, PRMT1, NEK7, NCAPH, PRMT2, PRMT5, SIRT1, TRIM31, SIRT5, SIRT7, USP5, TRIM44, TRIM32, USP11, USP7, ABL1, FOXK1, FOXR2, USP13, PCDH10, PLAC8, TREM2, KIFC1, NCAPG, NCAPG2, NEK2, USP14, HPCAL1, SORBS2, CXXC5, FOXP3, TRIM26, TRIM50, TRIM7, NDUFA13
Automatic matches of the figure's words to Mus musculus gene names (unchecked): Foxa3, Kif2c, Kif15, Prmt1, Nek7, Ncaph, Prmt2, Prmt5, Sirt1, Trim31, Sirt5, Sirt7, Usp5, Trim44, Trim32, Usp11, Usp7, Abl1, Foxk1, Foxr2, Usp13, Myc, Pcdh10, Plac8, Trem2, Kifc1, Ncapg, Ncapg2, Nek2, Usp14, Hpcal1, Sorbs2, Cxxc5, Foxp3, Trim26, Trim50, Trim7

Caption: HCC-related oncogenes (30 genes, highlighted with red) and tumor suppressor genes (12 genes, highlighted with blue) were discussed in this review. Abelson murine leukemia viral oncogene homolog 1 (ABL1), forkhead box (FOX) k1, FOXR2, and ubiquitin-specific proteases (USP) 13 function as oncogenes to promote HCC initiation and progression via regulating c-Myc. Kinesin family member C1 (KIFC1), non-structural maintenance of chromosomes condensin I complex subunit G (NCAPG), NCAPG2, never-in-mitosis A (NIMA)-related kinase (NEK) 2, and USP14 promote HCC initiation and/or progression via the regulation of the protein kinase B (AKT) signaling. Focal adhesion kinase (FAK) promotes HCC development via regulating both the AKT and extracellular signal-regulated kinase (ERK) signaling pathways. Annexin A2 (ANXA2), ANXA3, ANXA4, FOXA3, kinesin superfamily protein (KIF) 15, KIF2C, non-structural maintenance of chromosomes condensin I complex subunit H (NCAPH), NEK7, protein arginine methyltransferase (PRMT) 1, PRMT2, PRMT5, sirtuin (SIRT) 1, SIRT5, SIRT7, tripartite motif (TRIM) 31, TRIM32, TRIM44, USP5, USP7, and USP11 function as oncogenes and promote HCC initiation and/or progression via multiple mechanisms. Hippocalcin-like 1 (HPCAL1), mitogen-activated protein kinase phosphatases-4 (MKP-4), and the RBP sorbin and SH3 domain-containing 2 (SORBS2) function as tumor suppressors to suppress HCC initiation and/or progression through regulating the ERK signaling. Protocadherin-10 (PCDH10), placenta-specific 8 (PLAC8), tat-interacting protein (30KD) (TIP30), and triggering receptor expressed on myeloid cells 2 (TREM2) inhibit HCC development via regulating the AKT signaling. CXXC finger protein 5 (CXXC5), FOXP3, tripartite motif 26 (TRIM26), TRIM50, and TRIM7 suppress HCC initiation and progression through regulating multiple mechanisms, including the transforming growth factor-beta (TGF-β) signaling pathway.
Paper: Novel oncogenes and tumor suppressor genes in hepatocellular carcinoma. Fang Wang, et al. Liver Res. ;5(4):195-203. PMC8664074, F1
Pathway figure: Novel oncogenes and tumor suppressor genes in hepatocellular carcinoma (HCC) initiation and progression
